Compound: (+)-gamma-Cadinene
KEGG compound C20173

## Properties
* Formula: C15H24
* Exact mass: 204.1878
* Mol weight: 204.35

## Reactions
* trans,trans-Farnesyl diphosphate <=> (+)-gamma-Cadinene + Diphosphate (R09892, EC 4.2.3.92)

## Cross-references
* CAS: 483-74-9
* PubChem: 163311916
